Organism: Homo sapiens

Regulation collected from pathway and interaction resources:
[this gene product] ([this gene product]) activates [this gene product] [HINT, HPRD, PhosphoSite, SIGNOR, iPTMnet, phosphoELM; PMID 12490715, 13678582, 14602875, 15828847, 17125279, 18630890, 19062275, 19402633, 20067443, 20684549, 22248356, 22607669, 24867643, 25175806, 25369539, 29515234, 29901437, 31239342, 37590418, 11039908, 14701852, 16083426, 15173575, 22094468, 23924325]
PRKACA (cAMP-dependent protein kinase catalytic subunit alpha) activates [this gene product] [HPRD, NCI-PID, PhosphoPoint, PhosphoSite, SIGNOR, Wang, iPTMnet, phosphoELM; PMID 11039908, 16083426, 16222244, 16246726, 17545617, 17895985, 23861900, 26134678, 26165940, 26481147, 26831064, 27242098, 28869606, 29764989, 33744274, 33760847]
TPX2 (Targeting protein for Xklp2) activates [this gene product] [BioGRID, HINT, HPRD, IntAct, Lit-BM-17, SPIKE, Wang; PMID 14600264, 12177045, 14580337, 18662907, 19357306, 19648931, 22110403, 24867643, 27775325, 33961781, 18773538, 20360068, 26186194, 15630414, 17145710]
CEP192 (Centrosomal protein of 192 kDa) activates [this gene product] [HINT, SIGNOR, Sparser; PMID 32707033, 33961781, 35709258, 33280275, 26012549]
TP53 (Cellular tumor antigen p53) inhibits [this gene product] [HINT, HPRD, Lit-BM-17, SPIKE, Wang; PMID 12198151, 14702041, 23201157, 26186194, 16713569]
GSK3B (Glycogen synthase kinase-3 beta) inhibits [this gene product] [HPRD, NetworKIN, SIGNOR, Wang; PMID 19060929, 17570479, 26835416, 38442201]
INCENP (Inner centromere protein) activates [this gene product] [DIP, HINT, SIGNOR; PMID 19357306, 11050385, 18773538, 16824953]
PAK1 (Serine/threonine-protein kinase PAK 1) activates [this gene product] [HPRD, PhosphoSite, SIGNOR, Sparser, dbPTM, iPTMnet, phosphoELM; PMID 21589936, 22864622, 24867643, 16246726]
SRC (Proto-oncogene tyrosine-protein kinase Src) activates [this gene product] [PhosphoSite, REACH, RLIMS-P, SIGNOR, Sparser, iPTMnet; PMID 25501815, 27242098, 27910998, 32293551]
PPP6R2 (Serine/threonine-protein phosphatase 6 regulatory subunit 2) acts on [this gene product] [HINT, Sparser; PMID 32707033, 33961781, 29764989]
AURKAIP1 (Small ribosomal subunit protein bS22, mitochondrial) activates [this gene product] [HPRD, SPIKE, Wang; PMID 12244051, 17145710]
BORA (Protein aurora borealis) activates [this gene product] [HINT, HPRD, IntAct, SIGNOR, Wang; PMID 16890155, 18615013]
CHFR (E3 ubiquitin-protein ligase CHFR) inhibits [this gene product] [HPRD, SIGNOR; PMID 15793587, 17442268]
FBXW7 (F-box/WD repeat-containing protein 7) inhibits [this gene product] [BioGRID, SPIKE; PMID 33824269, 15592418]
FZR1 (Fizzy-related protein homolog) inhibits (majority of sources) or activates [this gene product] [HINT, SIGNOR, Wang; PMID 17895985, 12023018]
PPP1CA (Serine/threonine-protein phosphatase PP1-alpha catalytic subunit) inhibits [this gene product] [DEPOD, HPRD, SIGNOR; PMID 11039908, 11551964]
PPP1CC (Serine/threonine-protein phosphatase PP1-gamma catalytic subunit) acts on [this gene product] [DEPOD, HPRD; PMID 11039908, 11551964]
ANAPC1+ANAPC10+ANAPC11+ANAPC13+ANAPC2+ANAPC4+ANAPC5+ANAPC7+CDC16+CDC23+CDC26+CDC27 complex inhibits [this gene product] [SIGNOR; PMID 12023018]
ATM (Serine-protein kinase ATM) acts on [this gene product] [SPIKE; PMID 17525332]
CUL3+RBX1+SKP1 complex activates [this gene product] [SIGNOR; PMID 23213400]
KLHL18 (Kelch-like protein 18) activates [this gene product] [SIGNOR; PMID 23213400]
LIMK1 (LIM domain kinase 1) activates [this gene product] [SIGNOR; PMID 22214762]
NEDD9 (Enhancer of filamentation 1) activates [this gene product] [SIGNOR; PMID 16184168]
PPP1CB (Serine/threonine-protein phosphatase PP1-beta catalytic subunit) acts on [this gene product] [DEPOD; PMID 11039908]
PPP6C (Serine/threonine-protein phosphatase 6 catalytic subunit) acts on [this gene product] [DEPOD; PMID 21187329]
STAT5A (Signal transducer and activator of transcription 5A) activates [this gene product] [SPIKE; PMID 18586824]
UBXN2B (UBX domain-containing protein 2B) inhibits [this gene product] [SIGNOR; PMID 23649807]
VCP (Transitional endoplasmic reticulum ATPase) inhibits [this gene product] [SIGNOR; PMID 23649807]
Signalling regulators without a cited paper, each activates [this gene product]: ANAPC1, ANAPC10, ANAPC11, ANAPC13, ANAPC2, ANAPC4, ANAPC5, BUB1B, CDC16, CDC23, CDC26, CDC27, CUL7, CUL9, HECTD3, HERC2, ILK, KIF15, MYCBP2, NUMA1, UBE2C, UBE2S, ZZEF1 [Wang]
Signalling regulators without a cited paper, each acts on [this gene product]: PRKCZ [iPTMnet]; PRKX, PRKY [HPRD, PhosphoSite, phosphoELM]
MYC (Myc proto-oncogene protein) induces transcription of [this gene product] [ExTRI, GEREDB, NTNU.Curated; PMID 14744757, 20519624, 20682043, 20890087]
ESR1 (Estrogen receptor) induces transcription of [this gene product] [ExTRI, GEREDB, NTNU.Curated; PMID 18497064, 21761334, 21761347]
E2F3 (Transcription factor E2F3) induces transcription of [this gene product] [ExTRI, TFactS, TRRUST, DoRothEA confidence A; PMID 18776222, 22894933]
HIF1A (Hypoxia-inducible factor 1-alpha) induces transcription of [this gene product] [DoRothEA-A, ExTRI, HTRI, HTRIdb, NTNU.Curated, TFe, DoRothEA confidence A; PMID 18562694, 19828020]
STAT5A (Signal transducer and activator of transcription 5A) induces transcription of [this gene product] [ExTRI, GEREDB, NTNU.Curated; PMID 18586824, 22729867]
E2F1 (Transcription factor E2F1) induces transcription of [this gene product] [ARACNe-GTEx, TRRUST, DoRothEA confidence A; PMID 20300951]
EWSR1 (RNA-binding protein EWS) induces transcription of [this gene product] [ExTRI, NTNU.Curated; PMID 19074838]
FLI1 (Friend leukemia integration 1 transcription factor) induces transcription of [this gene product] [ExTRI, NTNU.Curated; PMID 19074838]
GATA3 (Trans-acting T-cell-specific transcription factor GATA-3) induces transcription of [this gene product] [ExTRI, NTNU.Curated, PAZAR, DoRothEA confidence D; PMID 21761347]
MED1 (Mediator of RNA polymerase II transcription subunit 1) induces transcription of [this gene product] [TRRUST; PMID 16574658]
NFYA (Nuclear transcription factor Y subunit alpha) induces transcription of [this gene product] [ExTRI, NTNU.Curated; PMID 17098936]
OLIG2 (Oligodendrocyte transcription factor 2) induces transcription of [this gene product] [Pavlidis2021; PMID 27165742]
OTX2 (Homeobox protein OTX2) induces transcription of [this gene product] [TRRUST, DoRothEA confidence D; PMID 21047732]
SRSF2 (Serine/arginine-rich splicing factor 2) induces transcription of [this gene product] [IntAct; PMID 23663783]
STAT5B (Signal transducer and activator of transcription 5B) induces transcription of [this gene product] [ExTRI, NTNU.Curated; PMID 22729867]
TP53 (Cellular tumor antigen p53) represses transcription of [this gene product] [ExTRI, NTNU.Curated; PMID 22894933]
hsa-let-7a targets the mRNA of [this gene product] [miRTarBase; PMID 32849824]
hsa-miR-32-5p targets the mRNA of [this gene product] [miRTarBase; PMID 26036635]
hsa-miR-4715-3p targets the mRNA of [this gene product] [miRTarBase; PMID 31740746]
hsa-miR-621 targets the mRNA of [this gene product] [miRTarBase; PMID 33629578]
Small molecules without a cited paper, each acts on [this gene product]: 10113978, 216239, 25141092, 2733526, 3385, 36314 [CancerDrugsDB]
Phosphorylation at Ser10 by [this gene product] [KEA, PhosphoSite, RLIMS-P, phosphoELM; PMID 16083426, 27624869]
Phosphorylation at Thr16 by [this gene product] [KEA, PhosphoSite, phosphoELM; PMID 16083426]
Phosphorylation at Ser41 by [this gene product] [HPRD, KEA, PhosphoSite, phosphoELM; PMID 16083426]
Phosphorylation at Ser67 by [this gene product] [KEA, PhosphoSite, phosphoELM; PMID 16083426]
Phosphorylation at Ser83 by [this gene product] [HPRD, KEA, PhosphoSite, phosphoELM; PMID 16083426]
Phosphorylation at Ser98 by [this gene product] [KEA, PhosphoSite, phosphoELM; PMID 16083426]
Phosphorylation at Ser104 by [this gene product] [KEA, PhosphoSite, phosphoELM; PMID 16083426]
Phosphorylation at Tyr148 by SRC [PhosphoSite, RLIMS-P, Sparser; PMID 27242098, 27910998, 32293551]; [this gene product] [KEA, PhosphoSite, phosphoELM; PMID 16083426]
Phosphorylation at Ser226 by [this gene product] [KEA, PhosphoSite, phosphoELM; PMID 16083426]
Phosphorylation at Ser266 by [this gene product] [KEA, PhosphoSite, phosphoELM; PMID 16083426]
Phosphorylation at Ser278 by [this gene product] [KEA, PhosphoSite, phosphoELM; PMID 16083426]
Phosphorylation at Ser283 by GSK3B [SIGNOR; PMID 38442201]
Phosphorylation at Thr287 by [this gene product] [HPRD, KEA, PhosphoSite, phosphoELM; PMID 16083426]
Dephosphorylation at Thr288 by PPP1CA [DEPOD; PMID 11039908]; PPP1CB [DEPOD; PMID 11039908]; PPP1CC [DEPOD; PMID 11039908]
Phosphorylation at Thr288 by [this gene product] [HPRD, KEA, PhosphoSite, REACH, RLIMS-P, SIGNOR, phosphoELM; PMID 11039908, 16083426, 17895985, 18663361, 20825672, 20842194, 21347367, 21600017, 21829699, 22240781, 22451695, 22529102, 23037716, 23043539, 23516487, 23678290, 24152729, 24195668, 24499673, 24867643, 24930769, 25987188, 26124292, 26134678, 26246606, 26296477, 26369427, 26734566, 26842935, 27091106, 27148480, 27411893, 27418139, 27624869, 27713168, 28458622, 29656197]; PAK1 [HPRD, PhosphoSite, SIGNOR, Sparser, phosphoELM; PMID 21589936, 24867643]; PRKACA [HPRD, KEA, NCI-PID, PhosphoSite, SIGNOR, phosphoELM; PMID 11039908, 16083426]; SRC [REACH, SIGNOR; PMID 25501815]; PRKX [HPRD, PhosphoSite, phosphoELM]; PRKY [HPRD, PhosphoSite, phosphoELM]
Phosphorylation at Ser342 by PAK1 [PhosphoSite, Sparser, dbPTM, phosphoELM; PMID 22864622, 16246726]; [this gene product] [KEA, PhosphoSite, phosphoELM; PMID 16083426]
Phosphorylation at Ser391 by [this gene product] [KEA, PhosphoSite, phosphoELM; PMID 16083426]
Binding partners, no direction known: APP [HINT, InnateDB; PMID 21244100, 21832049]; CKAP5 [HPRD, SPIKE, Wang; PMID 14603251, 17145710]; MYCN [HINT, IntAct, Lit-BM-17, SPIKE; PMID 19111882, 23792191, 25175806, 27728805, 27837025, 36601802]

Intercellular roles and location: intracellular, plasma membrane, receptor

Target: AURKA
Identifier: O14965
Protein name: Aurora kinase A